Abnormalities, Cardiac outflow tract formation
Key event 1684, AOP-Wiki

Level of organisation: Organ

Part of:
- TBX1 inhibition leading to congenital cardiac conotruncal anomalies (AOP 304, as key event)